Curated chemical-gene interactions, Comparative Toxicogenomics Database
Organism: Sus scrofa

The compound binds to protein:
- ALB (PMID 38518100)

Compound: perfluorobutyric acid (MeSH C033094)
